The alpha-Helical Barrel, Cation-selective Pore (HBCP) Family (TC 1.D.158)

Transporter Classification Database family. Class 1: Channels/Pores; subclass 1.D: Non-Ribosomally Synthesized Channels.

The α-Helical Barrel, Cation-selective Pore (HBCP) Family

Scott et al. 2021 used rational de novo design to generate water-soluble alpha-helical barrels with polar interiors, and they confirmed their structures using high-resolution X-ray crystallography. These alpha-helical barrels have water-filled lumens like those of transmembrane channels. They modified the sequences to facilitate their insertion into lipid bilayers. Single-channel electrical recordings and fluorescent imaging of the peptides in membranes showed monodisperse, cation-selective channels of unitary conductance. An X-ray structure solved from the lipidic cubic phase for one peptide revealed an alternative state with tightly packed helices and a constricted channel (Scott et al. 2021). This family is related to TC family 1.D.95, described earlier.

Large transmembrane pores, pPorAs, formed from short synthetic alpha-helical peptides of tunable conductance and selectivity for single-molecule sensing of peptides have been synthesized (R et al. 2020). The selective translocation kinetics of differently charged cationic and anionic peptides were measured at single-molecule resolution. The charged peptides were electrophoretically pulled into the pores, resulting in an increase in the dissociation rate with voltage, indicating successful translocation of the peptides. The charge pattern lining the pore lumen and the orientation of the pores in the membrane based on the asymmetry in the peptide-binding kinetics were determined. The salt and pH-dependent measurements confirmed the electrostatic dominance and charge selectivity in controlling target peptide interactions with the pores. Remarkably, The selectivity of the pores to charged peptides was tuned by modifying the charge composition of the pores, thus establishing the molecular and electrostatic basis of peptide translocation. Thus, these synthetic pores selectively conduct specific ions and biomolecules, an advantage for nanopore proteomics analysis and synthetic nanobiotechnology applications (R et al. 2020).